EC 2.3.3.9: malate synthase (BRENDA) (part 1 of 3)
Reaction: acetyl-CoA + glyoxylate + H2O = (S)-malate + CoA
Class: Transferases > Acyltransferases > Acyl groups converted into alkyl groups on transfer
Synonyms: EC 4.1.3.2, GCE, GCE(13-573), glcB, glyoxylate cycle enzyme, glyoxylate transacetase, glyoxylic transacetase, L-malate glyoxylate-lyase (CoA-acetylating), malate synthase, malate synthase 1, malate synthase A, malate synthase G, malate synthase H, malate synthetase, malic synthetase, malic-condensing enzyme, MLS, MSA, MSG, MSH, SSO1334
BRENDA pathways: citric acid cycle
KEGG pathways: Biosynthesis of secondary metabolites; Glyoxylate and dicarboxylate metabolism; Microbial metabolism in diverse environments; Pyruvate metabolism
MetaCyc pathways: D-xylose degradation IV; L-arabinose degradation IV; chitin deacetylation; crotonyl-CoA/ethylmalonyl-CoA/hydroxybutyryl-CoA cycle (engineered); glycolate and glyoxylate degradation II; glyoxylate cycle

Protein in Escherichia coli: studied in [Sundaram 1980, Chell 1978, Falmagne 1973, Howard 2000, Maheshwari 2010, Dunn 2009, Lohman 2008, Kumar 2011, Dahiya 2013]; isoform G [Anstrom 2003]; glcB (P37330) [Grishaev 2008]
Reaction and mechanism in Escherichia coli: acetyl-CoA + glyoxylate + H2O = (S)-malate + CoA (mechanism) [Howard 2000]; acetyl-CoA + glyoxylate + H2O = (S)-malate + CoA (mechanism: D631 and R338 act in concert to form the enolate anion of acetyl-CoA in the rate limiting step. C617 is oxidized to cysteine-sulfenic acid) [Anstrom 2003]
Natural substrates and products in Escherichia coli: glyoxylate + acetyl-CoA + H2O -> (S)-malate + CoA (enzyme specifically involved in glyoxalate cycle metabolism) [Sundaram 1980, Howard 2000]; acetyl-CoA + H2O + glyoxylate -> (S)-malate + CoA [Dahiya 2013]
Substrates and products in Escherichia coli: glyoxylate + acetyl-CoA + H2O -> (S)-malate + CoA [Sundaram 1980, Chell 1978, Falmagne 1973, Howard 2000, Kumar 2011]; acetyl-CoA + glyoxylate + H2O -> (S)-malate + CoA [Anstrom 2003]; acetyl-CoA + glyoxylate + H2O -> CoA + (S)-malate [Lohman 2008]
Metals and ions in Escherichia coli: Mg2+ (required) [Howard 2000]; Mg2+ (enzyme-substrate complex with glyoxylate and Mg2+, Glu427 and Asp455 bind the magnesium ion) [Howard 2000]; Mg2+ (enzyme catalyzes the Claisen condensation of glyoxylate and acetyl-CoA to form malate in a magnesium-dependent manner) [Grishaev 2008]; Mg2+ [Dunn 2009, Lohman 2008]; Mg2+ (dependent on) [Kumar 2011]
Inhibitors (-) in Escherichia coli: pyruvate [Anstrom 2003]; 2,4,5-trioxopyrrolidine-3-carboxamide (competitive) [Lohman 2008]; oxalate (competitive) [Lohman 2008]; parabanic acid (competitive) [Lohman 2008]; pyruvate (competitive) [Lohman 2008]
Ki in Escherichia coli: 1 mM for pyruvate (mutant C617S, pH 8.0, 37°C) [Anstrom 2003]; 1 mM for pyruvate (wild-type, pH 8.0, 37°C) [Anstrom 2003]; 1.6 mM for pyruvate (mutant R338K, pH 8.0, 37°C) [Anstrom 2003]; 0.023 mM for oxalate (wild-type protein) [Lohman 2008]; 0.037 mM for oxalate (wild-type protein) [Lohman 2008]; 0.04 mM for 2,4,5-trioxopyrrolidine-3-carboxamide (C438S mutant protein) [Lohman 2008]; 0.113 mM for 2,4,5-trioxopyrrolidine-3-carboxamide (C617 mutant protein) [Lohman 2008]; 0.37 mM for parabanic acid (C438S mutant protein) [Lohman 2008]; 0.55 mM for parabanic acid (C617 mutant protein) [Lohman 2008]; 0.6 mM for pyruvate (C438S mutant protein) [Lohman 2008]; 0.65 mM for pyruvate (wild-type protein) [Lohman 2008]; 1 mM for pyruvate (C617 mutant protein) [Lohman 2008]; 1 mM for pyruvate (wild-type protein) [Lohman 2008]
KM in Escherichia coli: 0.009 mM for acetyl-CoA (wild-type, pH 8.0, 37°C) [Anstrom 2003]; 0.021 mM for glyoxylate (wild-type, pH 8.0, 37°C) [Anstrom 2003]; 0.027 mM for glyoxylate (mutant R338K, pH 8.0, 37°C) [Anstrom 2003]; 0.046 mM for acetyl-CoA (mutant C617S, pH 8.0, 37°C) [Anstrom 2003]; 0.05 mM for glyoxylate (mutant C617S, pH 8.0, 37°C) [Anstrom 2003]; 0.11 mM for acetyl-CoA (mutant R338K, pH 8.0, 37°C) [Anstrom 2003]; 0.009 mM for acetyl-CoA (wild-type protein) [Lohman 2008]; 0.021 mM for glyoxylate (wild-type protein) [Lohman 2008]; 0.022 mM for acetyl-CoA (wild-type protein) [Lohman 2008]; 0.046 mM for acetyl-CoA (C617 mutant protein) [Lohman 2008]; 0.05 mM for glyoxylate (C617 mutant protein) [Lohman 2008]; 0.055 mM for glyoxylate (wild-type protein) [Lohman 2008]; 0.056 mM for acetyl-CoA (C438S mutant protein) [Lohman 2008]; 0.058 mM for glyoxylate (C438S mutant protein) [Lohman 2008]
kcat in Escherichia coli: 3.19 s-1 for glyoxylate (mutant R338K, pH 8.0, 37°C) [Anstrom 2003]; 42.4 s-1 for glyoxylate (mutant C617S, pH 8.0, 37°C) [Anstrom 2003]; 48.1 s-1 for glyoxylate (wild-type, pH 8.0, 37°C) [Anstrom 2003]
Specific activity in Escherichia coli: 34.3 µmol/min/mg [Chell 1978]; 2.39 µmol/min/mg (mutant R338K, pH 8.0, 37°C) [Anstrom 2003]; 31.8 µmol/min/mg (mutant C617S, pH 8.0, 37°C) [Anstrom 2003]; 36.1 µmol/min/mg (wild-type, pH 8.0, 37°C) [Anstrom 2003]; C438S mutant protein has 74% of wild-type acitvity [Lohman 2008]; C617S mutant protein has 88% of wild-type acitvity [Lohman 2008]
Variants in Escherichia coli: C617S (88.1% of wild-type activity) [Anstrom 2003]; D631N (no enzymic activity) [Anstrom 2003]; R338K (6.6% of wild-type activity) [Anstrom 2003]; D631N (no activity) [Dunn 2009]; R338K (6% of wild-type activity) [Dunn 2009]; C438S (residue in the acetyl-CoA binding pocket) [Lohman 2008]; C617S (residue in the acetyl-CoA binding pocket) [Lohman 2008]
Subunits in Escherichia coli: monomer [Sundaram 1980]; enzyme monomeric in procaryotes but multimeric in eucaryotes [Sundaram 1980]; monomer (1 * 56000, SDS-PAGE) [Chell 1978]; monomer (1 * 82000) [Maheshwari 2010, Grishaev 2008]; monomer (1 * 80000) [Dunn 2009]; multimer (x * 65000) [Dunn 2009]; monomer (1 * 70000, SDS-PAGE) [Kumar 2011]; monomer (1 * 82000, SDS-PAGE) [Dahiya 2013]
Molecular weight in Escherichia coli: 55000 Da (gel filtration) [Chell 1978]; 56000 Da (1 * 56000, SDS-PAGE) [Chell 1978]; 52000-54000 Da (gel filtration, equilibrum sedimentation centrifugation, light scattering, two distinct forms of enzyme) [Falmagne 1973]; 81000 Da [Howard 2000]; 82000 Da (1 * 82000) [Maheshwari 2010, Grishaev 2008]; 65000 Da (x * 65000) [Dunn 2009]; 80000 Da (1 * 80000) [Dunn 2009]; 70000 Da (1 * 70000, SDS-PAGE) [Kumar 2011]; 82000 Da (1 * 82000, SDS-PAGE) [Dahiya 2013]
Thermal stability in Escherichia coli: 45 °C (50 mM Tris-HCl, pH 8.0, without KCl or with 0.2 M KCl, half-life: 25 min) [Chell 1978]; 50 °C (50 mM Tris-HCL, pH 8.0, without KCl or with 0.2 M KCl, half-life: 3 min) [Chell 1978]
Crystal structure in Escherichia coli: structure of enzyme based on a beta8/alpha8 barrel fold [Howard 2000]; isoform G in complex with Mg2+, pyruvate, and acetyl-CoA [Anstrom 2003]
Cloning in Escherichia coli: expression in Escherichia coli [Howard 2000]; His-tagged version expressed in Escherichia coli [Maheshwari 2010]; His-tag version expressed in Escherichia coli [Lohman 2008]; expressed in Escherichia coli BL21(DE3) cells [Dahiya 2013]
Purification in Escherichia coli: Ni-NTA agarose column chromatography and Superdex 200 gel filtration [Kumar 2011]; HiTrap column chromatography [Dahiya 2013]
Renaturation in Escherichia coli: in 20 mM Tris, 300 mM NaCl, 10 mM MgSO4, 1 mM TCEP HCl, 10% (v/v) glycerol buffer, pH 7.9 [Dahiya 2013]
Names used in Escherichia coli: malate synthase G [Maheshwari 2010, Grishaev 2008, Dunn 2009, Lohman 2008, Kumar 2011, Dahiya 2013]; malate synthase A [Dunn 2009, Lohman 2008]; MSG [Kumar 2011, Dahiya 2013]

Protein in Mycobacterium tuberculosis: studied in [Smith 2003, Dunn 2009, Kumar 2011, Bauza 2014, May 2013]; glcB (P9WK17) [Quartararo 2011]
Reaction and mechanism in Mycobacterium tuberculosis: acetyl-CoA + glyoxylate + H2O = (S)-malate + CoA (mechanism) [Smith 2003]
Natural substrates and products in Mycobacterium tuberculosis: acetyl-CoA + H2O + glyoxylate -> (S)-malate + CoA [Bauza 2014, May 2013]
Substrates and products in Mycobacterium tuberculosis: glyoxylate + acetyl-CoA + H2O -> (S)-malate + CoA (structure of enzyme-substrate complex) [Smith 2003]; glyoxylate + acetyl-CoA + H2O -> (S)-malate + CoA [Quartararo 2011, Kumar 2011]
Metals and ions in Mycobacterium tuberculosis: Mg2+ (absolute requirement for divalent cation, maximal activity with 5 mM Mg2+) [Smith 2003]; Mn2+ (40% of the activation with Mg2+) [Smith 2003]; Co2+, Fe2+, Ca2+, Ba2+, Ni2+, Cd2+, Zn2+, Cu2+, Hg2+ are not able to support the activity of enzyme [Smith 2003]; Mg2+ (cofactor) [Quartararo 2011]; Mg2+ (dependent on) [Kumar 2011]; Mg2+ (contains a catalytic Mg2+ ion) [Bauza 2014]
Inhibitors (-) in Mycobacterium tuberculosis: Bromopyruvate [Smith 2003]; glycolate (only at fairly high concentration) [Smith 2003]; malate (1.0 mM, 50% inhibition) [Smith 2003]; 3-phosphoglycerate, 6-phosphogluconate, malonic acid; not: fructose 1,6-bisphosphate [Smith 2003]; oxalate [Smith 2003]; phosphoenolpyruvate [Smith 2003]; dethio-CoA (uncompetitive inhibitor versus glyoxylate and competitive inhibitor versus acetyl-CoA) [Quartararo 2011]; catechol and tetrazole are no good enzyme inhibitors [Bauza 2014]; Bromopyruvate (strong inhibitor) [May 2013]; glycolate (weak inhibitor) [May 2013]; oxalate (medium inhibitor) [May 2013]; phosphoenolpyruvate (medium inhibitor) [May 2013]
Ki in Mycobacterium tuberculosis: 0.06 mM for Bromopyruvate [Smith 2003]; 0.2 mM for phosphoenolpyruvate [Smith 2003]; 0.4 mM for oxalate [Smith 2003]; 0.9 mM for glycolate [Smith 2003]; 0.06 mM for Bromopyruvate (pH and temperature not specified in the publication) [May 2013]; 0.2 mM for phosphoenolpyruvate (pH and temperature not specified in the publication) [May 2013]; 0.4 mM for oxalate (pH and temperature not specified in the publication) [May 2013]; 0.9 mM for glycolate (pH and temperature not specified in the publication) [May 2013]
KM in Mycobacterium tuberculosis: 0.03 mM for acetyl-CoA (recombinant enzyme) [Smith 2003]; 0.057 mM for glyoxylate (recombinant enzyme) [Smith 2003]; 0.01 mM for acetyl-CoA (wild type enzyme, at pH 7.5 and 25°C) [Quartararo 2011]; 0.03 mM for glyoxylate (wild type enzyme, at pH 7.5 and 25°C) [Quartararo 2011]
kcat in Mycobacterium tuberculosis: 23 s-1 for acetyl-CoA (wild type enzyme, at pH 7.5 and 25°C) [Quartararo 2011]; 23 s-1 for glyoxylate (wild type enzyme, at pH 7.5 and 25°C) [Quartararo 2011]
Specific activity in Mycobacterium tuberculosis: 6 µmol/min/mg (recombinant enzyme) [Smith 2003]
Variants in Mycobacterium tuberculosis: C619S (the mutant exhibits kinetics comparable to those of the wild type enzyme) [Quartararo 2011]
Subunits in Mycobacterium tuberculosis: x * 80000, His-tagged enzyme, SDS-PAGE [Quartararo 2011]; monomer (1 * 80000, SDS-PAGE) [Kumar 2011]
Molecular weight in Mycobacterium tuberculosis: 80000 Da (x * 80000, His-tagged enzyme, SDS-PAGE) [Quartararo 2011]; 80000 Da (1 * 80000, SDS-PAGE) [Kumar 2011]
pH optimum in Mycobacterium tuberculosis: 7.5 [Smith 2003]
pH range in Mycobacterium tuberculosis: 4.8-8.5 [Quartararo 2011]
Crystal structure in Mycobacterium tuberculosis: mixed alpha/beta structure [Smith 2003]
Cloning in Mycobacterium tuberculosis: expressed in Escherichia coli T7 Express cells [Quartararo 2011]
Purification in Mycobacterium tuberculosis: recombinant enzyme [Smith 2003]; Ni-NTA agarose column chromatography and Superdex 200 gel filtration [Quartararo 2011, Kumar 2011]
Names used in Mycobacterium tuberculosis: malate synthase [Dunn 2009, Bauza 2014, May 2013]; malate synthase G [Quartararo 2011, Kumar 2011]; MSG [Kumar 2011]; glcB [Bauza 2014, May 2013]

Protein in Gossypium hirsutum: cotton [Trelease 1987]; studied in [Miernyk 1981, Mahan 2000]
Reaction and mechanism in Gossypium hirsutum: acetyl-CoA + glyoxylate + H2O = (S)-malate + CoA (sequential bireactant mechanism) [Miernyk 1981]
Natural substrates and products in Gossypium hirsutum: glyoxylate + acetyl-CoA + H2O -> (S)-malate + CoA (enzyme specifically involved in glyoxalate cycle metabolism) [Trelease 1987, Miernyk 1981, Mahan 2000]
Substrates and products in Gossypium hirsutum: glyoxylate + acetyl-CoA + H2O -> (S)-malate + CoA [Trelease 1987, Mahan 2000]; glyoxylate + acetyl-CoA + H2O => (S)-malate + CoA [Miernyk 1981]; glyoxylate + butyryl-CoA + H2O => 2-oxohexanedioic acid + CoA [Miernyk 1981]; glyoxylate + propionyl-CoA + H2O => 2-oxopentanedioic acid + CoA [Miernyk 1981]
Metals and ions in Gossypium hirsutum: Ba2+ (about 30% of the activation with Mg2+) [Miernyk 1981]; Co2+ (about 30% of the activation with Mg2+) [Miernyk 1981]; Mg2+ (Km: 0.59 mM) [Miernyk 1981]; Mg2+ (absolute requirement for divalent metal ion, best fulfilled by Mg2+) [Miernyk 1981]; Mn2+ (about 30% of the activation with Mg2+) [Miernyk 1981]
Activators (+) in Gossypium hirsutum: Triton X-100 (activation) [Miernyk 1981]
Inhibitors (-) in Gossypium hirsutum: acetaldehyde (weak) [Miernyk 1981]; ADP [Miernyk 1981]; ATP [Miernyk 1981]; Butanedione (slight inhibition at high concentrations) [Miernyk 1981]; chloroacetyl-CoA [Miernyk 1981]; deamino-acetyl-CoA [Miernyk 1981]; deoxycholate [Miernyk 1981]; dephosphoacetyl-CoA [Miernyk 1981]; diethyl dicarbonate (inhibition prevented by preincubation with acetyl-CoA) [Miernyk 1981]; glycolate [Miernyk 1981]; methylglyoxal [Miernyk 1981]; oxalate [Miernyk 1981]; oxamate [Miernyk 1981]; pyridoxal-5'-phosphate (preincubation with glyoxylate but not acetyl-CoA prevents inhibition) [Miernyk 1981]; pyruvate (weak) [Miernyk 1981]; S-acetonyl-CoA [Miernyk 1981]; S-ethyl-CoA [Miernyk 1981]
KM in Gossypium hirsutum: 0.01 mM for acetyl-CoA [Miernyk 1981]; 0.052 mM for glyoxylate [Miernyk 1981]; thermal dependencies of Km, Gossypium hirsutum has a minimum value of 0.0083 mM at 27.5°C and higher values at temperatures above or below, the Km of Helianthus annuus enzyme increases with temperature [Mahan 2000]
Source tissue in Gossypium hirsutum: cotyledon (of 72-hours dark-grown seedlings) [Trelease 1987]; cotyledon (of dark-germinated seeds) [Miernyk 1981]; seed [Miernyk 1981]; seedling [Mahan 2000]
Subunits in Gossypium hirsutum: dodecamer (12 * 63000, SDS-PAGE) [Trelease 1987]
Molecular weight in Gossypium hirsutum: 63000 Da (12 * 63000, SDS-PAGE) [Trelease 1987]; 750000 Da (sucrose density gradient centrifugation) [Trelease 1987, Miernyk 1981]; 730000 Da (gel filtration) [Miernyk 1981]
pH optimum in Gossypium hirsutum: 8 (Tris/HCl buffer) [Miernyk 1981]; 8.2 (phosphate-citrate-borate buffer or MOPS-KOH buffer) [Miernyk 1981]
pH range in Gossypium hirsutum: 6.8-9.7 (pH 6.8 and 9.7: about 50% of maximal activity, phosphate-citrate-borate buffer) [Miernyk 1981]
Temperature optimum in Gossypium hirsutum: 40 °C [Miernyk 1981]
Thermal stability in Gossypium hirsutum: 65 °C (2 min, 84% loss of activity) [Miernyk 1981]

Protein in Saccharomyces cerevisiae: studied in [Durchschlag 1984, Durchschlag 1981, Zipper 1977, Schmid 1974, Dixon 1960]; stains KM10-15 [Kunze 2002]
Reaction and mechanism in Saccharomyces cerevisiae: acetyl-CoA + glyoxylate + H2O = (S)-malate + CoA (sequencial random mechanism) [Durchschlag 1981]
Natural substrates and products in Saccharomyces cerevisiae: glyoxylate + acetyl-CoA + H2O -> (S)-malate + CoA (enzyme specifically involved in glyoxalate cycle metabolism) [Kunze 2002]
Substrates and products in Saccharomyces cerevisiae: glyoxylate + acetyl-CoA + H2O -> (S)-malate + CoA [Durchschlag 1984, Durchschlag 1981, Schmid 1974, Kunze 2002]; glyoxylate + acetyl-CoA + H2O -> (S)-malate + CoA (structure of enzyme-substrate complex) [Zipper 1977]; glyoxylate + acetyl-CoA + H2O => (S)-malate + CoA [Dixon 1960]
Metals and ions in Saccharomyces cerevisiae: Mg2+ (binding of acetyl-CoA to the synthase is independent of Mg2+ but that of glyoxylate is strictly dependent on the presence of Mg2+) [Durchschlag 1981]; Mg2+ (causes no structurel effects, suggesting the metal ion to be involved in enzymatic catalysis rather than structural alternations) [Schmid 1974]; Mg2+ (required) [Dixon 1960]; Mg2+ (Km: 0.5 mM) [Dixon 1960]; Mn2+ (can partially replace Mg2+ in activation) [Dixon 1960]
Inhibitors (-) in Saccharomyces cerevisiae: glycolate [Durchschlag 1981, Dixon 1960]; oxalate [Durchschlag 1981, Dixon 1960]; oxaloacetate [Durchschlag 1981]; pyruvate [Durchschlag 1981]; fluoroacetate [Dixon 1960]
Ki in Saccharomyces cerevisiae: 0.019 mM for oxalate [Durchschlag 1981, Dixon 1960]; 0.31 mM for glycolate [Durchschlag 1981]; 0.54 mM for pyruvate [Durchschlag 1981]; 1.5 mM for oxaloacetate [Durchschlag 1981]; 0.246 mM for fluoroacetate [Dixon 1960]; 0.308 mM for glycolate [Dixon 1960]
KM in Saccharomyces cerevisiae: 0.083 mM for acetyl-CoA [Durchschlag 1981]; 0.1 mM for glyoxylate [Durchschlag 1981]; 0.093 mM for glyoxylate [Dixon 1960]
Localisation in Saccharomyces cerevisiae: cytosol (abundant in ehtanol-grown cells) [Kunze 2002]; peroxisome (matrix) [Kunze 2002]; peroxisome (abundant cells grown on oleic acid) [Kunze 2002]
Source tissue in Saccharomyces cerevisiae: culture condition:ethanol-grown cell (enzyme cytosolic) [Kunze 2002]; culture condition:oleate-grown cell (enzyme peroxisomal) [Kunze 2002]
Subunits in Saccharomyces cerevisiae: trimer (3 * 66000, SDS-PAGE) [Durchschlag 1981]; tetramer (4 * 70000, SDS-PAGE) [Schmid 1974]
Molecular weight in Saccharomyces cerevisiae: 66000 Da (3 * 66000, SDS-PAGE) [Durchschlag 1981]; 180000 Da (high speed equilibrium sedimentation) [Durchschlag 1981]; 186000 Da (small-angle X-ray scattering technique) [Zipper 1977]; 70000 Da (4 * 70000, SDS-PAGE) [Schmid 1974]; 170000 Da (gel filtration, ultracentrifugation, sucrose density gradient centrifugation) [Schmid 1974]
pH optimum in Saccharomyces cerevisiae: pI 7.5 [Durchschlag 1981]; 8.5 [Dixon 1960]
Stability in Saccharomyces cerevisiae: inactivation in air-saturated aqueous solution by X-irradiation, inactivation is mainly due to the action of OH radicals, to a minor extent to O2 radicals and H2O2 [Durchschlag 1984]; Mg2+ stabilizes [Dixon 1960]
Storage in Saccharomyces cerevisiae: 2°C, stable for at least a month [Dixon 1960]

Protein in Pinus densiflora: studied in [Fukawa 1987]
Substrates and products in Pinus densiflora: glyoxylate + acetyl-CoA + H2O -> (S)-malate + CoA [Fukawa 1987]
Metals and ions in Pinus densiflora: Mg2+ (required) [Fukawa 1987]; Mg2+ (optimal concentration 10 mM MgCl2) [Fukawa 1987]
Activators (+) in Pinus densiflora: EDTA (0.01 mM, 10% activation) [Fukawa 1987]
Inhibitors (-) in Pinus densiflora: ATP [Fukawa 1987]; EDTA (1.0 mM, 30% inhibition) [Fukawa 1987]; oxalate (competiteive with glyoxylate) [Fukawa 1987]; phosphoenolpyruvate [Fukawa 1987]
Ki in Pinus densiflora: 0.01 mM for ATP (enzyme form MSH) [Fukawa 1987]; 0.2 mM for ATP (enzyme form MSL) [Fukawa 1987]; 1.2 mM for oxalate (enzyme form MSH) [Fukawa 1987]; 1.5 mM for oxalate (enzyme form MSL) [Fukawa 1987]
KM in Pinus densiflora: 0.052 mM for acetyl-CoA [Fukawa 1987]; 0.076 mM for glyoxylate [Fukawa 1987]; 0.11 mM for acetyl-CoA [Fukawa 1987]; 0.14 mM for glyoxylate [Fukawa 1987]
Specific activity in Pinus densiflora: 36.9 µmol/min/mg [Fukawa 1987]
Source tissue in Pinus densiflora: culture condition:alkane-grown cell [Fukawa 1987]; pollen [Fukawa 1987]
Subunits in Pinus densiflora: x * 62000, SDS-PAGE, enzyme forms MSL and MSH [Fukawa 1987]
Molecular weight in Pinus densiflora: by incubation with 5 mM ATP the high molecular weight enzyme form MSH is converted to the low molecular weight enzyme form MSL [Fukawa 1987]; 62000 Da (x * 62000, SDS-PAGE, enzyme forms MSL and MSH) [Fukawa 1987]; 65000 Da (gel filtration, enzyme form MSL) [Fukawa 1987]; 630000 Da (gel filtration) [Fukawa 1987]; 630000 Da (enzyme form MSH) [Fukawa 1987]
pH optimum in Pinus densiflora: 7.6 [Fukawa 1987]
pH range in Pinus densiflora: 7-8.5 (pH 7.0: about 80% of maximal activity, pH 8.7: about 60% of maximal activity, enzyme form MSL and MSH) [Fukawa 1987]
pH stability in Pinus densiflora: 5.5 (4°C, 12 h, about 60% loss of activity, enzyme form MSH) [Fukawa 1987]; 6 (4°C, 12 h, about 90% loss of activity, enzyme form MSH) [Fukawa 1987]; 7-8 (4°C, 12 h, stable, enzyme forms MSL and MSH) [Fukawa 1987]; 9 (4°C, 12 h, about 50% loss of activity, enzyme form MSL, about 40% loss of activity of enzyme form MSH) [Fukawa 1987]
Thermal stability in Pinus densiflora: heating for 3 min, complete inactivation of enzyme form MSL and 65% loss of activity of enzyme form MSH, slight increase of heat stability in presence of glyoxylate and/or Mg2+ [Fukawa 1987]; 30 °C (pH 7.6, 5 min, enzyme form MSL is stable up to) [Fukawa 1987]; 40 °C (pH 7.6, 5 min, about 30% loss of activity of enzyme form MSL) [Fukawa 1987]; 45 °C (pH 7.6, 5 min, about 60% loss of activity of enzyme form MSL, enzyme form MSH is stable up to) [Fukawa 1987]; 50 °C (pH 7.6, 5 min, complete loss of activity of enzyme form MSL) [Fukawa 1987]; 55 °C (pH 7.6, 5 min, complete loss of activity of enzyme form MSH) [Fukawa 1987]
Stability in Pinus densiflora: trypsin, treatment for 10 min, about 50% loss of activity of enzyme form MSH, 92% loss of activity of enzyme form MSL [Fukawa 1987]

Protein in Euglena gracilis: studied in [Woodcock 1978, Begin-Heick 1973, Nakazawa 2011]; MS-ICL (Q8LPA6) (bifunctional malate synthase/isocitrate lyase, induced by growth on ethanol) [Nakazawa 2005]
Natural substrates and products in Euglena gracilis: glyoxylate + acetyl-CoA + H2O -> (S)-malate + CoA (enzyme specifically involved in glyoxalate cycle metabolism) [Woodcock 1978]
Substrates and products in Euglena gracilis: glyoxylate + acetyl-CoA + H2O -> (S)-malate + CoA [Woodcock 1978, Begin-Heick 1973, Nakazawa 2011]; acetyl-CoA + glyoxylate + H2O -> (S)-malate + CoA [Nakazawa 2005]
KM in Euglena gracilis: 0.05 mM for glyoxylate [Woodcock 1978]; 0.08 mM for acetyl-CoA [Woodcock 1978]; bifunctional enzyme has specific catalytic features. Isocitrate lyase activity is increased by acetyl-CoA [Nakazawa 2005]; 0.025 mM for acetyl-CoA (30°C, pH 8.0) [Nakazawa 2005]; 0.04 mM for glyoxylate (30°C, pH 8.0) [Nakazawa 2005]; 0.065 mM for glyoxylate (wild type full-length glyoxylate cycle enzyme, at 25°C, pH not specified in the publication) [Nakazawa 2011]; 0.073 mM for glyoxylate (N-terminal malate synthase-active domain GCE(13-573) of glyoxylate cycle enzyme, at 25°C, pH not specified in the publication) [Nakazawa 2011]
kcat in Euglena gracilis: 14 s-1 for glyoxylate (N-terminal malate synthase-active domain GCE(13-573) of glyoxylate cycle enzyme, at 25°C, pH not specified in the publication) [Nakazawa 2011]; 17 s-1 for glyoxylate (wild type full-length glyoxylate cycle enzyme, at 25°C, pH not specified in the publication) [Nakazawa 2011]
Specific activity in Euglena gracilis: 0.29 µmol/min/mg [Woodcock 1978]; 5.19 µmol/min/mg (30°C, pH 8.0) [Nakazawa 2005]
Source tissue in Euglena gracilis: culture condition:dark-grown cell [Woodcock 1978]
Variants in Euglena gracilis: D475N (the glyoxylate cycle enzyme mutant completely loses malate synthase activity but retains isocitrate lyase activity) [Nakazawa 2011]; the C-terminal domain of the glyoxylate cycle enzyme, when expressed alone (GCE(566-1165)), does not show any enzyme activity [Nakazawa 2011]; R187K (the glyoxylate cycle enzyme mutant completely loses malate synthase activity but retains isocitrate lyase activity) [Nakazawa 2011]
Subunits in Euglena gracilis: dimer (2 * 175000, SDS-PAGE) [Woodcock 1978]; enzyme consists of N-terminal malate synthase domain fused to C-terminal isocitrate lyase domain [Nakazawa 2005]; tetramer (4 * 110000, SDS-PAGE) [Nakazawa 2005]; x * 62000, the 62000 Da N-terminal domain of glyoxylate cycle enzyme provides malate synthase activity, SDS-PAGE [Nakazawa 2011]
Molecular weight in Euglena gracilis: 175000 Da (2 * 175000, SDS-PAGE) [Woodcock 1978]; 350000 Da (gel filtation) [Woodcock 1978]; 110000 Da (4 * 110000, SDS-PAGE) [Nakazawa 2005]; 420000 Da (gel filtration) [Nakazawa 2005]; 62000 Da (x * 62000, the 62000 Da N-terminal domain of glyoxylate cycle enzyme provides malate synthase activity, SDS-PAGE) [Nakazawa 2011]
pH optimum in Euglena gracilis: 8 [Woodcock 1978]
pH range in Euglena gracilis: 5-9.5 (pH 5.0: about 35% of maximal activity, pH 9.5: about 70% of maximal activity) [Woodcock 1978]; 7.5-8.5 (malate synthase reaction) [Nakazawa 2005]
Cloning in Euglena gracilis: wild type enzyme is expressed in Escherichia coli BL21(DE3) cells, mutant enzymes are expressed in Escherichia coli ArcticExpress(DE3) RP cells [Nakazawa 2011]
Purification in Euglena gracilis: DEAE Sepharose column chromatography, HisTrap HP column chromatography, and Superdex 200 pg gel filtration [Nakazawa 2011]
Names used in Euglena gracilis: GCE [Nakazawa 2011]; GCE(13-573) (N-terminal malate synthase-active domain of glyoxylate cycle enzyme) [Nakazawa 2011]; glyoxylate cycle enzyme (bifunctional enzyme possessing malate synthase and isocitrate lyase activities) [Nakazawa 2011]

Protein in Fomitopsis palustris: growth on glucose [Munir 2002]; studied in [Sakai 2006]
Natural substrates and products in Fomitopsis palustris: key enzymes of the glyoxylate cycle [Sakai 2006]
Substrates and products in Fomitopsis palustris: acetyl-CoA + glyoxylate + H2O -> (S)-malate + CoA [Munir 2002]; no substrate: oxaloacetate, pyruvate, 2-oxoglutarate, glyoxal [Munir 2002]
Metals and ions in Fomitopsis palustris: Mg2+ (maximal enzyme activity at 5-10 mM, Km-value 0.4 mM) [Munir 2002]
Inhibitors (-) in Fomitopsis palustris: acetyl-CoA (above 0.02 mM) [Munir 2002]; ADP (1 mM, 50% residual activity) [Munir 2002]; AMP (1 mM, 54% residual activity) [Munir 2002]; ATP (1 mM, 50% residual activity) [Munir 2002]; Ca2+ (5 mM, 19% residual activity) [Munir 2002]; citrate (1 mM, 82% residual activity) [Munir 2002]; coenzyme A (0.1 mM, 56% residual activity) [Munir 2002]; D-fructose-1,6-bisphosphate (10 mM, 60% residual activity) [Munir 2002]; glycolate (1 mM, 77% residual activity) [Munir 2002]; Glyoxal (10 mM, 70% residual activity) [Munir 2002]; iodoacetate (5 mM, 6% residual activity) [Munir 2002]; K+ (5 mM, 5% residual activity) [Munir 2002]; Mn2+ (5 mM, 16% residual activity) [Munir 2002]; Na+ (5 mM, 10% residual activity) [Munir 2002]; oxalate (1 mM, 43% residual activity) [Munir 2002]; oxaloacetate (1 mM, 92% residual activity) [Munir 2002]; p-chloromercuribenzoate (0.05 mM, 9% residual activity) [Munir 2002]; phosphoenolpyruvate (1 mM, 66% residual activity) [Munir 2002]; pyruvate (1 mM, 89% residual activity) [Munir 2002]
KM in Fomitopsis palustris: 0.0022 mM for acetyl-CoA (pH 8.0, 30°C) [Munir 2002]; 0.045 mM for glyoxalate (pH 8.0, 30°C) [Munir 2002]
Localisation in Fomitopsis palustris: peroxisome [Sakai 2006]
Source tissue in Fomitopsis palustris: culture condition:glucose-grown cell [Sakai 2006]
Subunits in Fomitopsis palustris: octamer (8 * 65000, SDS-PAGE) [Munir 2002]
Molecular weight in Fomitopsis palustris: 65000 Da (8 * 65000, SDS-PAGE) [Munir 2002]; 520000 Da (gel filtration) [Munir 2002]
pH optimum in Fomitopsis palustris: 8.5 [Munir 2002]

References:
[Trelease 1987] Trelease, R.N.; Hermerath, C.A.; Turley, R.B.; Kunce, C.M. Cottonseed malate synthase (1987), Plant Physiol., 84, 1343-1349.
[Fukawa 1987] Fukawa, H.; Ejiri, S.I.; Katsumata, T. Purification and some properties of malate synthase from the pollen of Pinus densiflora sieb. et zucc. (1987), Agric. Biol. Chem., 51, 1553-1560.
[Durchschlag 1984] Durchschlag, H.; Zipper, P. Post-irradation inactivation of the sulfhydryl enzyme malate synthase (1984), Biochem. Biophys. Res. Commun., 118, 364-370.
[Miernyk 1981] Miernyk, J.A.; Trelease, R.N. Malate synthase from Gossypium hirsutum (1981), Phytochemistry, 20, 2657-2663.
[Durchschlag 1981] Durchschlag, H.; Biedermann, G.; Eggerer, H. Large-scale purification and some properties of malate synthase from bakers yeast (1981), Eur. J. Biochem., 114, 255-262.
[Sundaram 1980] Sundaram, T.K.; Chell, R.M.; Wilkinson, A.E. Monomeric malate synthase from a thermophilic Bacillus (1980), Arch. Biochem. Biophys., 199, 515-525.
[Chell 1978] Chell, R.M.; Sundaram, T.K. Structural basis of the thermostability of monomeric malate synthase from a thermophilic Bacillus (1978), J. Bacteriol., 135, 334-341.
[Woodcock 1978] Woodcock, E.; Merrett, M.J. Purification and immunchemical characterization of malate synthase from Euglena gracilis (1978), Biochem. J., 173, 95-101.
[Zipper 1977] Zipper, P.; Durchschlag, H. Small-angle X-ray studies on malate synthase from bakers yeast (1977), Biochem. Biophys. Res. Commun., 75, 394-400.
[Schmid 1974] Schmid, G.; Durchschlag, H.; Biedermann, G.; Eggerer, H.; Jaenicke, R. Molecular structure of malate synthase and structural change upon ligand binding to the enzyme (1974), Biochem. Biophys. Res. Commun., 58, 419-426.
[Falmagne 1973] Falmagne, P.; Wiame, J.M. Purification et caracterisation partielle des deux malate synthases d` Escherichia coli (1973), Eur. J. Biochem., 37, 415-424.
[Begin-Heick 1973] Begin-Heick, N. The localization of enzymes of intermediary metabolism in Astia and Euglena (1973), Biochem. J., 134, 607-616.
[Dixon 1960] Dixon, G.H.; Kornberg, H.L.; Lund, P. Purification and properties of malate synthetase (1960), Biochim. Biophys. Acta, 41, 217-233.
[Howard 2000] Howard, B.R.; Endrizzi, J.A.; Remington, S.J. Crystal structure of Escherichia coli malate synthase G complexed with magnesium and glyoxylate at 2.0 ANG resolution: Mechanistic implications (2000), Biochemistry, 39, 3156-3168.
[Kunze 2002] Kunze, M.; Kragler, F.; Binder, M.; Hartig, A.; Gurvitz, A. Targeting of malate synthase 1 to the peroxisomes of Saccharomyces cerevisiae cells depends on growth on oleic acid medium (2002), Eur. J. Biochem., 269, 915-922.
[Mahan 2000] Mahan, J.R. Thermal Dependence of Malate Synthase Activity and Its Relationship to the Thermal Dependence of Seedling Emergence (2000), J. Agric. Food Chem., 48, 4544-4549.
[Smith 2003] Smith, C.V.; Huang, C.C.; Miczak, A.; Russell, D.G.; Sacchettini, J.C.; Honer zu Bentrup, K. Biochemical and structural studies of malate synthase from Mycobacterium tuberculosis (2003), J. Biol. Chem., 278, 1735-1743.
[Munir 2002] Munir, E.; Hattori, T.; Shimada, M. Purification and characterization of malate synthase from the glucose-grown wood-rotting basidiomycete Fomitopsis palustris (2002), Biosci. Biotechnol. Biochem., 66, 576-581.
[Nakazawa 2005] Nakazawa, M.; Minami, T.; Teramura, K.; Kumamoto, S.; Hanato, S.; Takenaka, S.; Ueda, M.; Inui, H.; Nakano, Y.; Miyatake, K. Molecular characterization of a bifunctional glyoxylate cycle enzyme, malate synthase/isocitrate lyase, in Euglena gracilis (2005), Comp. Biochem. Physiol. B, 141, 445-452.
[Anstrom 2003] Anstrom, D.M.; Kallio, K.; Remington, S.J. Structure of the Escherichia coli malate synthase G:pyruvate:acetyl-coenzyme A abortive ternary complex at 1.95 A resolution (2003), Protein Sci., 12, 1822-1832.
[Sakai 2006] Sakai, S.; Nishide, T.; Munir, E.; Baba, K.; Inui, H.; Nakano, Y.; Hattori, T.; Shimada, M. Subcellular localization of glyoxylate cycle key enzymes involved in oxalate biosynthesis of wood-destroying basidiomycete Fomitopsis palustris grown on glucose (2006), Microbiology, 152, 1857-1866.
[Maheshwari 2010] Maheshwari, A.; Verma, V.K.; Chaudhuri, T.K. Equilibrium and kinetics of the unfolding and refolding of Escherichia coli Malate Synthase G monitored by circular dichroism and fluorescence spectroscopy (2010), Biochimie, 92, 491-498.
[Grishaev 2008] Grishaev, A.; Tugarinov, V.; Kay, L.; Trewhella, J.; Bax, A. Refined solution structure of the 82-kDa enzyme malate synthase G from joint NMR and synchrotron SAXS restraints (2008), J. Biomol. NMR, 40, 95-106.
[Dunn 2009] Dunn, M.F.; Ramirez-Trujillo, J.A.; Hernandez-Lucas, I. Major roles of isocitrate lyase and malate synthase in bacterial and fungal pathogenesis (2009), Microbiology, 155, 3166-3175.
[Lohman 2008] Lohman, J.R.; Olson, A.C.; Remington, S.J. Atomic resolution structures of Escherichia coli and Bacillus anthracis malate synthase A: comparison with isoform G and implications for structure-based drug discovery (2008), Protein Sci., 17, 1935-1945.
[Nakazawa 2011] Nakazawa, M.; Nishimura, M.; Inoue, K.; Ueda, M.; Inui, H.; Nakano, Y.; Miyatake, K. Characterization of a bifunctional glyoxylate cycle enzyme, malate synthase/isocitrate lyase, of Euglena gracilis (2011), J. Eukaryot. Microbiol., 58, 128-133.
[Quartararo 2011] Quartararo, C.E.; Blanchard, J.S. Kinetic and chemical mechanism of malate synthase from Mycobacterium tuberculosis (2011), Biochemistry, 50, 6879-6887.
[Kumar 2011] Kumar, R.; Bhakuni, V. Comparative analysis of malate synthase G from Mycobacterium tuberculosis and E. coli: role of ionic interaction in modulation of structural and functional properties (2011), Int. J. Biol. Macromol., 49, 917-922.
[Dahiya 2013] Dahiya, V.; Chaudhuri, T.K. Functional intermediate in the refolding pathway of a large and multidomain protein malate synthase G (2013), Biochemistry, 52, 4517-4530.
[Bauza 2014] Bauza, A.; Quinonero, D.; Deya, P.M.; Frontera, A. Long-range effects in anion-pi interactions: their crucial role in the inhibition mechanism of Mycobacterium tuberculosis malate synthase (2014), Chemistry, 20, 6985-6990.
[May 2013] May, E.E.; Leitao, A.; Tropsha, A.; Oprea, T.I. A systems chemical biology study of malate synthase and isocitrate lyase inhibition in Mycobacterium tuberculosis during active and NRP growth (2013), Comput. Biol. Chem., 47, 167-180.